MNXR178975: TRANS-RXNAVI-26732.ce.brachyexp.CPD-7043_CPD-7043

Reaction: H(+) [side 1] + ADP [side 1] + Amylopectin [side 1] + phosphate [side 1] = ATP [side 1] + Amylopectin [side 2] + H2O [side 1]
Mass and charge balanced. Transport between compartments.
Compounds:
- H(+) (MNXM1; mnx:PROTON), H, charge 1, SMILES [H+]
- ADP (MNXM40333; chebi:456216), C10H12N5O10P2, charge -3, SMILES NC1=NC=NC2=C1N=CN2[C@@H]1O[C@H](COP(=O)([O-])OP(=O)([O-])[O-])[C@@H](O)[C@H]1O
- Amylopectin (MNXM733405; sabiorkM:5041), C30H52O26, charge 0, SMILES OC[C@H]1O[C@H](O[C@H]2[C@H](O)[C@@H](O)[C@@H](OC[C@H]3O[C@H](O[C@H]4[C@H](O)[C@@H](O)[C@@H](O)O[C@@H]4CO)[C@H](O)[C@@H](O)[C@@H]3O[C@H]3O[C@H](CO)[C@@H](O)[C@H](O)[C@H]3O)O[C@@H]2CO)[C@H](O)[C@@H](O)[C@@H]1O
- phosphate (MNXM9; chebi:43474), HO4P, charge -2, SMILES [H]OP(=O)([O-])[O-]
- ATP (MNXM3; chebi:30616), C10H12N5O13P3, charge -4, SMILES NC1=NC=NC2=C1N=CN2[C@@H]1O[C@H](COP(=O)([O-])OP(=O)([O-])OP(=O)([O-])[O-])[C@@H](O)[C@H]1O
- H2O (WATER; mnx:WATER), H2O, charge 0, SMILES [H]O[H]

The same reaction in each source database:
- ModelSEED rxn29755 (TRANS-RXNAVI-26732.ce.brachyexp.CPD-7043_CPD-7043): H2O [inside] + ATP [inside] + Amylopectin [outside] = ADP [inside] + Phosphate [inside] + H+ [inside] + Amylopectin [inside]
